Caption: Overview of the average FPKM of carbohydrate metabolism related genes in K. vulgare SPU B805. Blue lines and orange lines indicate the average FPKM is lower and higher than the median point, respectively. Dotted lines indicate no transcription signal is detected. The thickness of lines represents the FPKM level. The figures above or below lines represent the EC number of the enzyme and the average FPKM.
Paper: Reconstruction and analysis of carbon metabolic pathway of Ketogulonicigenium vulgare SPU B805 by genome and transcriptome. Cai-Yun Wang, et al. Sci Rep. 2018;8:17838. PMC6293013, F5
Pathway figure: Overview of the average FPKM of carbohydrate metabolism related genes in K
